Organism: Escherichia coli O45:K1 (strain S88 / ExPEC)

Sub-pathway: UDP-4-deoxy-4-formamido-beta-L-arabinose from UDP-alpha-D-glucuronate
Step 1 of 3: Bifunctional polymyxin resistance protein ArnA, gene arnA (ECS88_2404), UniProt B7MG22, EC 2.1.2.13, 1.1.1.305
  UDP-alpha-D-glucuronate + NAD(+) = UDP-beta-L-threo-pentopyranos-4-ulose + CO2 + NADH [RHEA:24702]
  UDP-4-amino-4-deoxy-beta-L-arabinose + (6R)-10-formyltetrahydrofolate = UDP-4-deoxy-4-formamido-beta-L-arabinose + (6S)-5,6,7,8-tetrahydrofolate + H(+) [RHEA:24706]
  Function: Bifunctional enzyme that catalyzes the oxidative decarboxylation of UDP-glucuronic acid (UDP-GlcUA) to UDP-4-keto-arabinose (UDP-Ara4O) and the addition of a formyl group to UDP-4-amino-4-deoxy-L-arabinose (UDP-L-Ara4N) to form UDP-L-4-formamido-arabinose (UDP-L-Ara4FN). The modified arabinose is attached to lipid A and is required for resistance to polymyxin and cationic antimicrobial peptides.
  Evidence for the pathway: by sequence model
Step 2 of 3: UDP-4-amino-4-deoxy-L-arabinose--oxoglutarate aminotransferase, gene arnB (ECS88_2402), UniProt B7MG20, EC 2.6.1.87
  UDP-4-amino-4-deoxy-beta-L-arabinose + 2-oxoglutarate = UDP-beta-L-threo-pentopyranos-4-ulose + L-glutamate [RHEA:24710]
  Cofactors: pyridoxal 5'-phosphate
  Function: Catalyzes the conversion of UDP-4-keto-arabinose (UDP-Ara4O) to UDP-4-amino-4-deoxy-L-arabinose (UDP-L-Ara4N). The modified arabinose is attached to lipid A and is required for resistance to polymyxin and cationic antimicrobial peptides.
  Evidence for the pathway: by sequence model
Step 3 of 3: Bifunctional polymyxin resistance protein ArnA, gene arnA (ECS88_2404), UniProt B7MG22, EC 2.1.2.13, 1.1.1.305
  UDP-alpha-D-glucuronate + NAD(+) = UDP-beta-L-threo-pentopyranos-4-ulose + CO2 + NADH [RHEA:24702]
  UDP-4-amino-4-deoxy-beta-L-arabinose + (6R)-10-formyltetrahydrofolate = UDP-4-deoxy-4-formamido-beta-L-arabinose + (6S)-5,6,7,8-tetrahydrofolate + H(+) [RHEA:24706]
  Evidence for the pathway: by sequence model

Pathway: UDP-4-deoxy-4-formamido-beta-L-arabinose biosynthesis (nucleotide-sugar biosynthesis) in Escherichia coli O45:K1 (strain S88 / ExPEC).
